Regulated entity: PANX2
Type: protein
Organism: Homo sapiens
Identifier: Q96RD6
Protein name: Pannexin-2

Curated causal relations that act on it:
1. STK38 (Serine/threonine-protein kinase 38) up-regulates the activity of PANX2 by phosphorylation at Ser514 (KKHARHFsLDVHPYI).
  Evidence (PMID 22445341; Mus musculus, brain): We identified 5 potential NDR1 substrates in the mouse brain and chose two for functional validation. We show that one NDR1 substrate is another kinase, AP-2 associated kinase-1 (AAK1) which regulates dendritic branching as a result of NDR1 phosphorylation. Another substrate is the Rab8 guanine nucleotide exchange factor (GEF) Rabin8 (a Sec2p homolog) which we find is involved in spine synapse formation.